trka receptor signaling pathway
Signed pathway graph from BioCarta. Organism: Homo sapiens.
Genes (8): AKT1, GRB2, HRAS, NGF, NTRK1, PDPK1, PLCG1, PRRT2

PIP2 activates or gives rise to (+) PIP3; IP3; DAG
IP3 activates or gives rise to (+) Ca2+
Ca2+ activates or gives rise to (+) PKC
guanosine 5`-triphosphate activates or gives rise to (+) nucleoside diphosphate; HRAS
NGF/TRkA is a complex of NTRK1, NGFB
NGF/TRkA activates or gives rise to (+) SHC/GRB2/SOS-1; PLCG1; PI3K
PI3K activates or gives rise to (+) PIP3
PIP3 activates or gives rise to (+) PDPK1
PDPK1 activates or gives rise to (+) AKT1
AKT1 promotes (+) cell growth and/or maintenance (process)
PLCG1 activates or gives rise to (+) DAG
DAG activates or gives rise to (+) PKC
SHC/GRB2/SOS-1 activates or gives rise to (+) HRAS
HRAS activates or gives rise to (+) nucleoside diphosphate